Regulated entity: CSNK2A2
Type: protein
Organism: Homo sapiens
Identifier: P19784
Protein name: Casein kinase II subunit alpha'

Curated causal relations that act on it:
- Silmitasertib (chemical) down-regulates the activity of CSNK2A2 by chemical inhibition.
  Evidence (PMID 21159648; Homo sapiens): In this study, we describe CX-4945, a potent and selective orally bioavailable small molecule inhibitor of CK2.
- [4,5,6,7-Tetrabromo-2-(Dimethylamino)-1h-Benzimidazol-1-Yl]acetic Acid (chemical) down-regulates the activity of CSNK2A2 by chemical inhibition.
  Evidence (PMID 22115617; in vitro): 4,5,6,7-tetrabromo- and 4,5,6,7-tetraiodo-1H-benzimidazoles and their newly obtained N1- and 2-S-carboxyalkyl derivatives showed potent inhibitory activity against both these subunits. CK2α was up to 6 times more sensitive to the studied compounds than CK2α.